Pathway: methylglyoxal degradation
Organism: Rhizobium johnstonii (strain DSM 114642 / LMG 32736 / 3841) (Rhizobium leguminosarum bv. viciae)

Class: Secondary metabolite metabolism

Sub-pathway: (R)-lactate from methylglyoxal
Step 2 of 2: Hydroxyacylglutathione hydrolase, gene gloB (RL4340), UniProt Q1MB56, EC 3.1.2.6
  an S-(2-hydroxyacyl)glutathione + H2O = a 2-hydroxy carboxylate + glutathione + H(+) [RHEA:21864]
  Cofactors: Zn(2+)
  Function: Thiolesterase that catalyzes the hydrolysis of S-D-lactoyl-glutathione to form glutathione and D-lactic acid.
  Evidence for the pathway: by sequence model
